Protein: SORBS3 (sorbin and SH3 domain containing 3)
Species: Homo sapiens
Database: PhosphoSitePlus regulatory sites
Protein type: Adaptor/scaffold; Cell adhesion; Motility/polarity/chemotaxis; Nuclear receptor co-regulator
UniProt: O60504-2

Modified sites with a known effect (1):
- S188 phosphorylation: DGPQLPTsPRLTAAA | process: cell growth, induced; cell motility, inhibited; cell adhesion, inhibited | PMID 17486060
